AMD1 (Homo sapiens): relations recorded in PathBank
Pathway Commons derived these pairs by rule from the database's reactions. Any PMIDs belong to those reactions, and may not test the pair.

AMD1 catalyses a step that follows the step catalysed by GAMT [PMID 2001229, 2460457]; GNMT.